Haglr (MGI:MGI:3026978)
Organism: Mus musculus
Type: Gene Ontology causal activity model

Annotated activities:
- Haglr acts causally upstream of or within multicellular organism growth [mutant phenotype: PMID 24381249]